RHEA:43728: methyl farnesoate epoxidase

Enzyme classification: EC 1.14.14.127, methyl farnesoate epoxidase
Equation: methyl (2E,6E)-farnesoate + reduced [NADPH--hemoprotein reductase] + O2 = juvenile hormone III + oxidized [NADPH--hemoprotein reductase] + H2O + H(+)
Participants:
- methyl (2E,6E)-farnesoate [methyl farnesoate]: CHEBI:80535; formula C16H26O2, charge 0; SMILES COC(=O)/C=C(\C)CC/C=C(\C)CCC=C(C)C
- reduced [NADPH--hemoprotein reductase]: GENERIC:11964; reactive part FMNH2 (CHEBI:57618)
- O2 [dioxygen]: CHEBI:15379; formula O2, charge 0; SMILES O=O
- juvenile hormone III: CHEBI:27493; formula C16H26O3, charge 0; SMILES COC(=O)/C=C(\C)CC/C=C(\C)CC[C@H]1OC1(C)C
- oxidized [NADPH--hemoprotein reductase]: GENERIC:11965; reactive part FMN (CHEBI:58210)
- H2O [water]: CHEBI:15377; formula H2O, charge 0; SMILES O
- H(+) [hydron]: CHEBI:15378; formula H, charge 1; SMILES [H+]
Reaction SMILES (left to right): COC(=O)/C=C(\C)CC/C=C(\C)CCC=C(C)C.CC1=C(C)C=C2C(=C1)NC1=C(NC(=O)NC1=O)N2C[C@H](O)[C@H](O)[C@H](O)COP(=O)([O-])[O-].O=O>>COC(=O)/C=C(\C)CC/C=C(\C)CC[C@H]1OC1(C)C.CC1=C(C)C=C2C(=C1)/N=C1/C(=O)[N-]C(=O)N=C1N2C[C@H](O)[C@H](O)[C@H](O)COP(=O)([O-])[O-].[H]O[H].[H+]
Status: approved, chemically balanced.
Gene Ontology function: GO:0120511 methyl farnesoate epoxidase activity
Cross-references: MetaCyc RXN-11621; KEGG R08148

Enzymes curated in Swiss-Prot (1 proteins, 1 organisms):
- Diploptera punctata (Pacific beetle cockroach): CYP15A1, Methyl farnesoate epoxidase (Q6R7M4; experimental; PMID:15024118)

Literature: PMID:23586995, PMID:15024118
